bile-acid 7alpha-dehydratase
KEGG ortholog K15872
Symbol: baiE
EC: 4.2.1.106

Reactions catalysed
* 7alpha,12alpha-Dihydroxy-3-oxochol-4-enoate <=> 12alpha-Hydroxy-3-oxochola-4,6-dienoate + H2O (R07318)
* 7alpha,12alpha-Dihydroxy-3-oxochol-4-en-24-oyl-CoA <=> 12alpha-Hydroxy-3-oxochola-4,6-dien-24-oyl-CoA + H2O (R11565)
* 7alpha-Hydroxy-3-oxochol-4-en-24-oyl-CoA <=> 3-Oxochola-4,6-dien-24-oyl-CoA + H2O (R11566)

Pathways
* Secondary bile acid biosynthesis (map00121)

Functional classification
* Enzymes > 4. Lyases > 4.2  Carbon-oxygen lyases > 4.2.1  Hydro-lyases > 4.2.1.106  bile-acid 7alpha-dehydratase

Cross-references
* GO: 0033988

References
* Ridlon JM et al. Isolation and characterization of a bile acid inducible 7alpha-dehydroxylating operon in Clostridium hylemonae TN271. Anaerobe 16:137-46 (2010) doi:10.1016/j.anaerobe.2009.05.004
